Data on one enzyme class from the literature (BRENDA)

Reaction and mechanism:
- protein-Nomega-(ADP-D-ribosyl)-L-arginine + H2O = ADP-D-ribose + protein-L-arginine ((1)); Chikungunya virus [McPherson 2017]
- protein-Nomega-(ADP-D-ribosyl)-L-glutamate + H2O = ADP-D-ribose + protein-L-glutamate ((2)); Chikungunya virus [McPherson 2017]

Substrates and products:
- enzyme is able to hydrolyze ADP-ribose groups from mono(ADP-ribosyl)ated proteins. Its substrate specificity is mono(ADP-ribosyl)ated aspartate and glutamate but not lysine residues; Chikungunya virus, Chikungunya virus S27 - African prototype [McPherson 2017]
- PARP10-Nomega-(ADP-D-ribosyl)-L-arginine + H2O -> ADP-D-ribose + PARP10-L-arginine (substrate is the catalytic domain of protein PARP10); Chikungunya virus, Chikungunya virus S27 - African prototype [McPherson 2017]

Function:
- physiological function (mutant viruses lacking hydrolase activity are unable to replicate in mammalian BHK-21 cells or mosquito Aedes albopictus cells and rapidly revert catalytically inactivating mutations. Mutants with reduced enzymatic activity have slower replication in mammalian neuronal cells and reduced virulence in 2-day-old mice); Chikungunya virus [McPherson 2017]

Variants:
- D10A (16% residual hydrolase activity); Chikungunya virus [McPherson 2017]
- G112E (3.7% residual hydrolase activity); Chikungunya virus [McPherson 2017]
- G32A (75% residual hydrolase activity); Chikungunya virus [McPherson 2017]
- G32E (3.8% residual hydrolase activity); Chikungunya virus [McPherson 2017]
- G32E/V113R/Y114N (15% residual hydrolase activity); Chikungunya virus [McPherson 2017]
- G32S (48% residual hydrolase activity); Chikungunya virus [McPherson 2017]
- R144A (96% residual hydrolase activity); Chikungunya virus [McPherson 2017]
- T111A (64.1% residual hydrolase activity); Chikungunya virus [McPherson 2017]
- Y114A (40.6% residual hydrolase activity); Chikungunya virus [McPherson 2017]

Enzyme: EC 3.2.2.B6: [protein ADP-ribosylaspartate] hydrolase.
Protein:
- Q8JUX6; Chikungunya virus, Chikungunya virus S27 - African prototype [McPherson 2017]
Names used:
- nonstructural protein 3; Chikungunya virus [McPherson 2017]
- Polyprotein P1234; Chikungunya virus [McPherson 2017]

References:
[McPherson 2017] McPherson, R.L.; Abraham, R.; Sreekumar, E.; Ong, S.E.; Cheng, S.J.; Baxter, V.K.; Kistemaker, H.A.; Filippov, D.V.; Griffin, D.E.; Leung, A.K. ADP-ribosylhydrolase activity of Chikungunya virus macrodomain is critical for virus replication and virulence (2017), Proc. Natl. Acad. Sci. USA, 114, 1666-1671 .